Mir92-2 (MGI:MGI:3619438)
Organism: Mus musculus
Type: Gene Ontology causal activity model

Annotated activities:
- Mir92-2 acts causally upstream of or within cellular response to leukemia inhibitory factor [expression pattern: PMID 20439489]
- Mir92-2 acts causally upstream of or within regulation of gene expression [direct assay: PMID 20708584]
- Mir92-2 acts causally upstream of or within sensory perception of sound [expression pattern: PMID 23646144]
- Mir92-2 acts causally upstream of or within cellular response to mechanical stimulus [direct assay: PMID 25959411]
- Mir92-2 acts causally upstream of or within negative regulation of B cell apoptotic process [genetic interaction: PMID 18329372]
- Mir92-2 acts causally upstream of or within negative regulation of apoptotic process [genetic interaction: PMID 18329372]
- Mir92-2 acts causally upstream of or within long-term synaptic potentiation [expression pattern: PMID 25858512]
- Mir92-2 acts causally upstream of or within cellular response to amino acid stimulus (occurs in liver) [direct assay: PMID 20548288]